canavanine degradation (MetaCyc pathway; reactions matched in BKMS-react)

- arginase (EC 3.5.3.1) [Homo sapiens ARG1, ARG2, AGMAT; Mus musculus Arg1, Arg2, Agmat; Saccharomyces cerevisiae S288C CAR1; Arabidopsis thaliana ARGAH1, ARGAH2; Bacillus subtilis subsp. subtilis str. 168 rocF]; guanidinobutyrase (EC 3.5.3.7) [Homo sapiens AGMAT; Mus musculus Agmat]: canavanine + H2O = urea + NH2OCH2CH2CH(NH2)COOH
   note: natural substrates
   ids: MetaCyc RXN-34; SABIO-RK 7745; BRENDA BS116404,BS140962
-  (EC 1.6.6): H+ + L-canaline + NADPH = L-homoserine + ammonium + NADP+
   note: natural substrates
   ids: MetaCyc RXN-35
Gene names in square brackets are Swiss-Prot proteins with that EC number.